Pathway figure: Functional Coupling of a Nematode Chemoreceptor to the Yeast Pheromone Response Pathway
Paper: Functional Coupling of a Nematode Chemoreceptor to the Yeast Pheromone Response Pathway. Muhammad Tehseen, et al. PLoS One. 2014;9(11):e111429. PMC4240545, F5
Possible Homo sapiens genes, matched automatically to the figure's text: CGA, CORT, SSTR2, GNAO1, GNAI1, GNAI2, GNAI3, GNAT1, GNAT2, GNAT3, GNAZ, GNAS, GNAL, GNAQ, GNA11, GNA14, GNA15, GNA12, GNA13, SUCLG2, GNB1, GNB2, GNB3, GNB4, GNB5, SGSM3

Caption: In this pathway, the endogenous yeast GPCR, Ste2 was knocked out and replaced with a nematode OR (ODR-10), which induces signalling when activated by its ligand diacetyl. As nematode Gα subunits (ODR-3 and GPA-3) have low affinity for the yeast Gβγ, Gpa1/ODR-3 and Gpa1/GPA-3 chimaeras have been developed to incorporate receptor-binding properties of nematode subunits into the Gpa1 subunit that interacts with the yeast signalling machinery. Gene disruption was used to knock out SST2 (to enhance signalling) and FAR1 (to prevent cell cycle arrest). Signal activation was monitored by transforming lacZ reporter under FIG2 promoter.
